Receptor: Kat2b
Organism: Mus musculus
Protein name: Histone acetyltransferase KAT2B

Ligands in cell-cell communication lists:
- Ctnnb1 (Catenin beta-1): listed by Ding 2016
- Rb1 (Retinoblastoma-associated protein): listed by Ding 2016